# Acetyl-maltose
KEGG glycan G10592
Also called: (Glc)1 (Glc6Ac)1

Properties:
* Mass: 384.3
* Composition: (Glc)1 (Glc6Ac)1

Reactions:
* Acetyl-CoA + Maltose <=> CoA + Acetyl-maltose (R06251, EC 2.3.1.79)

Comment:
* Same as: C02130

Cross-references:
* GlyTouCan: G00278WV
* JCGGDB: JCGG-STR015383
